Data on one enzyme class from the literature (BRENDA) (part 3 of 3)
Reaction: L-iduronate-2-sulfate + H2O = L-iduronate + sulfate
Substrates and products in Danio rerio: 4-methylumbelliferyl-alpha-iduronide-2-sulfate + H2O -> 4-methylumbelliferyl-alpha-iduronide + sulfate [Moro 2010]
Function in Danio rerio: malfunction (downregulation of IDS may be responsible for severe early developmental defects, including a misshapen trunk and abnormal craniofacial cartilages, which is mediated by depauperation of sox10-expressing neural crest cell precursors, which is reverted through the administration of the recombinant enzyme) [Moro 2010]; physiological function (iduronate sulfatase plays a critical role during early vertebrate developments) [Moro 2010]
Expression in Danio rerio: down-regulated (knocking down with antisense morpholino oligos, significant decrease in the enzymatic activity after 24 hours post-morpholino injection in morphants (72.3% of the control). Inability of the morpholino to completely suppress the IDS activity due to maternally derived enzyme. Increased transforming growth factor beta signalling is tightly associated with downregulation of iduronate sulfatase function) [Moro 2010]; up-regulated (IDS is abundantly expressed during early developmental stages, IDS mRNAs is present already at the two-cell stage, pointing to a maternal origin of the transcripts. At later stages, ubiquitous expression from shield to 24 hours post fertilization. At 24 hours post fertilization a visible increased concentration of transcripts detectable in the head, particularly in the region surrounding the midbrain-hindbrain boundary. From the hatching phase (48 hours post fertilization), restriction of IDS transcription to the head, with a more intense staining in the retina, otic vesicles, the tectum and the vascular mesenchyme. More caudally, expression in the liver and pectoral fin buds. At 72 hours post fertilization IDS transcripts mainly present in two distinct areas, corresponding to the splanchnocranium and the gut, and a faint staining still in the otic vesicle. This expression pattern becomes more defined at 120 hours post fertilization, when the intensity of the hybridization signal in the gut and splanchnocranium. In the adult stage, IDS mRNAs in all the examined tissues) [Moro 2010]
Localisation in Danio rerio: cytoplasm [Moro 2010]
Source tissue in Danio rerio: brain (adult) [Moro 2010]; embryo (IDS activity already detected at the 64-cell stage, and increases at 6.5 hours post fertilization, during the onset of gastrulation. A gradual decrease of enzymatic activity from 24 hours post fertilization to 5 dpf) [Moro 2010]; gut (embryo and adult) [Moro 2010]; head (embryo) [Moro 2010]; heart (adult) [Moro 2010]; hindbrain (embryo) [Moro 2010]; liver (embryo) [Moro 2010]; mesenchyme (vascular mesenchyme of the embryo) [Moro 2010]; midbrain (embryo) [Moro 2010]; embryonic otic vesicle, splanchnocranium and pectoral fin bud [Moro 2010]; muscle (adult) [Moro 2010]; ovary (adult) [Moro 2010]; retina (embryo) [Moro 2010]; tectum mesencephali (embryo) [Moro 2010]
Cloning in Danio rerio: chimeric IDS-GFP cloned in a pCS2 vector under the control of the cytomegalovirus promoter. The resulting construct transfected into FU20 primary fibroblasts [Moro 2010]
Application in Danio rerio: medicine (use of zebrafish as a novel tool to better understand lysosomal storage disorder pathogenesis) [Moro 2010]
Natural substrates and products in Mus musculus: The enzyme has a potential role in normal pathway of lysosomal degradation of secretory peptides and is likely to be essential to maintain pancreatic beta-cell function [Coronado-Pons 2004]
Substrates and products in Mus musculus: 4-methylumbelliferyl-alpha-iduronide-2-sulfate + H2O -> 4-methylumbelliferyl-alpha-iduronide + sulfate [Friso 2008]; dermatan sulfate + H2O -> dermatan + sulfate [Friso 2008]; heparan sulfate + H2O -> dermatan + sulfate [Friso 2008]
Activators (+) in Mus musculus: When islets are cultured in different concentrations of D-glucose, the levels of enzyme mRNA increases, in a dose-dependent manner. Mannoheptulose completely blocks the effect of glucose. [Coronado-Pons 2004]
Localisation in Mus musculus: lysosome [Coronado-Pons 2004, Friso 2008]
Source tissue in Mus musculus: pancreatic islet [Coronado-Pons 2004]; blood plasma [Friso 2008]; heart [Friso 2008]; kidney [Friso 2008]; liver [Friso 2008]; lung [Friso 2008]; skeletal muscle [Friso 2008]; spleen [Friso 2008]
Variants in Mus musculus: in 25 Hunter syndrome patients 20 mutations of the gene are identified of which 13 mutations are novel [Coronado-Pons 2004]
Cloning in Mus musculus: expressed in islets, alpha and beta clonal cells [Coronado-Pons 2004]
Application in Mus musculus: medicine (in humans, the inherited deficiency of the enzyme activity results in mucopolysaccharidosis type II, the Hunter syndrome) [Coronado-Pons 2004]
Natural substrates and products in Rattus norvegicus: dermatan sulfate + H2O -> dermatan + sulfate [Constantopoulos 1980]; heparan sulfate + H2O -> dermatan + sulfate [Constantopoulos 1980]; heparin + H2O -> desulfated heparin + sulfate [Constantopoulos 1980]; the enzyme is involved in the catabolism of the mucopolysaccharides heparan and dermatan sulfate [Daniele 2002]
Inhibitors (-) in Rattus norvegicus: suramin (in vivo and in vitro) [Constantopoulos 1980]
Specific activity in Rattus norvegicus: 0.00725 µmol/min/mg (untreated control cells, comparison to cells after adenoviral infection) [Daniele 2002]
Localisation in Rattus norvegicus: lysosome [Constantopoulos 1980]
Source tissue in Rattus norvegicus: liver [Constantopoulos 1980]; glioma cell [Daniele 2002]
Cloning in Rattus norvegicus: production of the recombinant enzyme by adenoviral transduction of glial cells: C6 [Daniele 2002]
Application in Rattus norvegicus: medicine (animal model for mucopolysaccharidosis) [Constantopoulos 1980]

Enzyme: EC 3.1.6.13: iduronate-2-sulfatase.
Protein in Danio rerio: A0ST40 [Moro 2010]
Names used in Danio rerio: IDS [Moro 2010]; iduronate sulfatase [Moro 2010]
Protein in Mus musculus: studied in [Coronado-Pons 2004, Friso 2008]
Names used in Mus musculus: IDS [Friso 2008]; iduronate-2-sulfatase [Friso 2008]
Protein in Rattus norvegicus: studied in [Constantopoulos 1980, Daniele 2002]

References:
[Constantopoulos 1980] Constantopoulos, G.; Rees, S.; Cragg, B.G.; Barranger, J.A.; Brady, R.O. Experimental animal model for mucopolysaccharidosis: suramin-induced glycosaminoglycan and sphingolipid accumulation in the rat (1980), Proc. Natl. Acad. Sci. USA, 77, 3700-3704.
[Coronado-Pons 2004] Coronado-Pons, I.; Novials, A.; Casas, S.; Clark, A.; Gomis, R. Identification of iduronate-2-sulfatase (IDS) in mouse pancreatic islets (2004), Am. J. Physiol., 10, 1-33.
[Daniele 2002] Daniele, A.; Tomanin, R.; Villani, G.R.; Zacchello, F.; Scarpa, M.; Di Natale, P. Uptake of recombinant iduronate-2-sulfatase into neuronal and glial cells in vitro (2002), Biochim. Biophys. Acta, 1588, 203-209.
[Friso 2008] Friso, A.; Tomanin, R.; Zanetti, A.; Mennuni, C.; Calvaruso, F.; La Monica, N.; Marin, O.; Zacchello, F.; Scarpa, M. Gene therapy of Hunter syndrome: evaluation of the efficiency of muscle electro gene transfer for the production and release of recombinant iduronate-2-sulfatase (IDS) (2008), Biochim. Biophys. Acta, 1782, 574-580.
[Moro 2010] Moro, E.; Tomanin, R.; Friso, A.; Modena, N.; Tiso, N.; Scarpa, M.; Argenton, F. A novel functional role of iduronate-2-sulfatase in zebrafish early development (2010), Matrix Biol., 29, 43-50.